UDP-2-NH-(3OH-C12:0),3-O-(3OH-C10:0)glucosamine (cpd17070) in ModelSEED biochemistry

formula C37H63N3O20P2, charge 0

Formed in:
- D-3-Hydroxydodecanoyl-[acp] + UDP-3-O-(3OH-C10:0)-D-glucosamine <=> ACP + UDP-2-NH-(3OH-C12:0),3-O-(3OH-C10:0)glucosamine (rxn13881)
Consumed in:
- Pseudomonas aeruginosa Lipid X + UDP-2-NH-(3OH-C12:0),3-O-(3OH-C10:0)glucosamine <=> UDP + H+ + Pseudomonas Lipid A Disaccharide (rxn13874)
- H2O + UDP-2-NH-(3OH-C12:0),3-O-(3OH-C10:0)glucosamine <=> 2 H+ + UMP + Pseudomonas aeruginosa Lipid X (rxn13884)